BioModels MODEL1806010001: Baldwin1994 - Nondimensionalized Model of Thrombin Production

Organism: Homo sapiens
Publication: doi:10.1007/BF02368242
Annotated as: GO:0007596

First mathematical model of thrombin production in flowing blood. Nondimensionalised ODE model has been curated.
Publication: A mathematical model of thrombin production in blood coagulation, Part I: The sparsely covered membrane case. | Susan A. Baldwin, Diran Basmadjian | Annals of Biomedical Engineering , 7/ 1994 , Volume 22 , Issue 4 , pages: 357–370 , DOI: 10.1007/BF02368242 | Department of Mining and Metallurgical Engineering, McGill University, Montréal, Canada. Department of Chemical Engineering and Applied Chemistry, University of Toronto, Toronto, Canada | This paper presents the first attempt to model the blood coagulation reactions in flowing blood. The model focuses on the common pathway and includes activation of factor X and prothrombin, including feedback activation of cofactors VIII and V by thrombin, and plasma inhibition of factor Xa and thrombin. In this paper, the first of two, the sparsely covered membrane (SCM) case is presented. This considers the limiting situation where platelet membrane binding sites are in excess, such that no membrane saturation or binding competition occurs. Under these conditions, the model predicts that the two positive feedback loops lead to multiple steady-state behavior in the range of intermediate mass transfer rates. It will be shown that this results in three parameter regions exhibiting very different thrombin production patterns. The model predicts the effect of flow on steady-state and dynamic thrombin production and attempts to explain the difference between venous and arterial thrombi. The reliance of thrombin production on precursor procoagulant protein concentrations is also assessed.

Compartments: Blood Plasma (size 1) BTO:0000131

Species
- x1: initial 1; fixed; UniProt P00451 F8
- x2: initial 0; fixed; UniProt P00451 F8
- x3: initial 1; fixed; UniProt P00742 F10. Correction: The addition of the second term for this ODE as depicted in the publication has been changed so that the second term is subtracted instead.
- x4: initial 0; fixed; UniProt P00742 F10
- x5: initial 1; fixed; UniProt P12259 F5
- x6: initial 0; fixed; UniProt P12259 F5
- x7: initial 1; fixed; UniProt P00734 F2
- x8: initial 0; fixed; UniProt P00734 F2

Rules and equations
- xi = time
- model_time = D * xi / (k_L * 2)
- d(x1)/dt = k_L * (1 - x1) - tau_1 * x1 * x8
- d(x2)/dt = (-k_L) * x2 + tau_1 * x1 * x8
- d(x3)/dt = k_L * (1 - x3) - tau_2 * x3 * theta * (1 + gamma_1 * x2 * theta)
- d(x4)/dt = (-k_L) * x4 + tau_2 * x3 * theta * (1 + gamma_1 * x2 * theta) - tau_5 * x4
- d(x5)/dt = k_L * (1 - x5) - tau_3 * x5 * x8
- d(x6)/dt = (-k_L) * x6 + tau_3 * x5 * x8
- d(x7)/dt = k_L * (1 - x7) - tau_4 * x7 * x4 * theta * (1 + gamma_2 * x6 * theta)
- d(x8)/dt = (-k_L) * x8 + tau_4 * x7 * x4 * theta * (1 + gamma_2 * x6 * theta) - tau_6 * x8

Parameters
k_L = 1e-06; tau_1 = 0.001; tau_2 = 1e-08; gamma_1 = 13100; tau_3 = 0.001; tau_4 = 1e-08; gamma_2 = 3500; tau_5 = 5e-06; tau_6 = 2e-05; theta = 1; D = 1